Scheme depicting the relevance of the PGD2 pathway in AD and its potential as an AD therapeutic target demonstrated by timapiprant (TIMA), a DP2 antagonist
Timapiprant, a prostaglandin D2 receptor antagonist, ameliorates pathology in a rat Alzheimer’s model. Charles H Wallace, et al. Life Sci Alliance. 2022 Dec;5(12):e202201555. PMC9515385, F11

Tg-AD rats at 11 mo of age exhibit AD pathology. We propose that manipulating PGD2 signaling through, for example, DP2 receptor antagonists such as TIMA, could prevent/mitigate AD pathology by several mechanisms. Further details are presented in the discussion, based on our current results with the Tg-AD rat model treated with TIMA, and studies published by others. Figure partially created with BioRender.com.Source data are available for this figure.

Automatic matches of the figure's words to Homo sapiens gene names (unchecked): SOX2, MT-CO1, MTOR
Automatic matches of the figure's words to Mus musculus gene names (unchecked): Ad, mt-Co1, Mtor
